a ganglioside Ac-O-9-GD2(d18:1(4E)) + UDP-alpha-D-galactose = a ganglioside Ac-O-9-GD1b(d18:1(4E)) + UDP + H(+)
Rhea reaction RHEA:80003

Left side:
- a ganglioside Ac-O-9-GD2(d18:1(4E)) [N-acetyl-β-D-galactosaminyl-(1→4)-(α-N-acetyl-9-O-acetylneuraminosyl-(2→8)-α-N-acetylneuraminosyl-(2→3))-β-D-galactosyl-(1→4)-β-D-glucosyl-(1↔1)-ceramide(d18:1(4E))(2−)]: CHEBI:230468; formula C63H103N4O35R, charge -2; SMILES *C(=O)N[C@@H](CO[C@@H]1O[C@H](CO)[C@@H](O[C@@H]2O[C@H](CO)[C@H](O[C@@H]3O[C@H](CO)[C@H](O)[C@H](O)[C@H]3NC(C)=O)[C@H](O[C@]3(C(=O)[O-])C[C@H](O)[C@@H](NC(C)=O)[C@H]([C@H](O)[C@@H](CO)O[C@]4(C(=O)[O-])C[C@H](O)[C@@H](NC(C)=O)[C@H]([C@H](O)[C@H](O)COC(C)=O)O4)O3)[C@H]2O)[C@H](O)[C@H]1O)[C@H](O)/C=C/CCCCCCCCCCCCC
- UDP-alpha-D-galactose [UDP-α-D-galactose(2−)]: CHEBI:66914; formula C15H22N2O17P2, charge -2; SMILES O=c1ccn([C@@H]2O[C@H](COP(=O)([O-])OP(=O)([O-])O[C@H]3O[C@H](CO)[C@H](O)[C@H](O)[C@H]3O)[C@@H](O)[C@H]2O)c(=O)[nH]1
Right side:
- a ganglioside Ac-O-9-GD1b(d18:1(4E)) [β-D-galactosyl-(1→3)-N-acetyl-β-D-galactosaminyl-(1→4)-[N-acetyl-9-O-acetylneuraminosyl-(2→8)-α-N-acetylneuraminosyl-(2→3)]-β-D-galactosyl-(1→4)-β-D-glucosyl-(1↔1')-ceramide(d18:1(4E))(2−)]: CHEBI:231269; formula C69H113N4O40R, charge -2; SMILES *C(=O)N[C@@H](CO[C@@H]1O[C@H](CO)[C@@H](O[C@@H]2O[C@H](CO)[C@H](O[C@@H]3O[C@H](CO)[C@H](O)[C@H](O[C@@H]4O[C@H](CO)[C@H](O)[C@H](O)[C@H]4O)[C@H]3NC(C)=O)[C@H](O[C@]3(C(=O)[O-])C[C@H](O)[C@@H](NC(C)=O)[C@H]([C@H](O)[C@@H](CO)O[C@]4(C(=O)[O-])C[C@H](O)[C@@H](NC(C)=O)[C@H]([C@H](O)[C@H](O)COC(C)=O)O4)O3)[C@H]2O)[C@H](O)[C@H]1O)[C@H](O)/C=C/CCCCCCCCCCCCC
- UDP [UDP(3−)]: CHEBI:58223; formula C9H11N2O12P2, charge -3; SMILES O=c1ccn([C@@H]2O[C@H](COP(=O)([O-])OP(=O)([O-])[O-])[C@@H](O)[C@H]2O)c(=O)[nH]1
- H(+) [hydron]: CHEBI:15378; formula H, charge 1; SMILES [H+]
Reaction SMILES (left to right): *C(=O)N[C@@H](CO[C@@H]1O[C@H](CO)[C@@H](O[C@@H]2O[C@H](CO)[C@H](O[C@@H]3O[C@H](CO)[C@H](O)[C@H](O)[C@H]3NC(C)=O)[C@H](O[C@]3(C(=O)[O-])C[C@H](O)[C@@H](NC(C)=O)[C@]([H])([C@H](O)[C@@H](CO)O[C@]4(C(=O)[O-])C[C@H](O)[C@@H](NC(C)=O)[C@]([H])([C@H](O)[C@H](O)COC(C)=O)O4)O3)[C@H]2O)[C@H](O)[C@H]1O)[C@H](O)/C=C/CCCCCCCCCCCCC.O=C1C=CN([C@@H]2O[C@H](COP(=O)([O-])OP(=O)([O-])O[C@H]3O[C@H](CO)[C@H](O)[C@H](O)[C@H]3O)[C@@H](O)[C@H]2O)C(=O)N1>>*C(=O)N[C@@H](CO[C@@H]1O[C@H](CO)[C@@H](O[C@@H]2O[C@H](CO)[C@H](O[C@@H]3O[C@H](CO)[C@H](O)[C@H](O[C@@H]4O[C@H](CO)[C@H](O)[C@H](O)[C@H]4O)[C@H]3NC(C)=O)[C@H](O[C@]3(C(=O)[O-])C[C@H](O)[C@@H](NC(C)=O)[C@]([H])([C@H](O)[C@@H](CO)O[C@]4(C(=O)[O-])C[C@H](O)[C@@H](NC(C)=O)[C@]([H])([C@H](O)[C@H](O)COC(C)=O)O4)O3)[C@H]2O)[C@H](O)[C@H]1O)[C@H](O)/C=C/CCCCCCCCCCCCC.O=C1C=CN([C@@H]2O[C@H](COP(=O)([O-])OP(=O)([O-])[O-])[C@@H](O)[C@H]2O)C(=O)N1.[H+]
Status: preliminary, chemically balanced.
Comment: child reaction of RHEA:79999, where the sphingoid base is represented by sphingosine (d18:1(E)) which is the most prevalent sphingoid base in human
Specific form of: a ganglioside Ac-O-9-GD2 + UDP-alpha-D-galactose = a ganglioside Ac-O-9-GD1b + UDP + H(+) (RHEA:79999)
